ENTPD4
Organism: Homo sapiens
Identifier: Q9Y227
Protein name: Ectonucleoside triphosphate diphosphohydrolase 4

Regulation collected from pathway and interaction resources:
1. AR (Androgen receptor) regulates transcription of ENTPD4 [HTRIdb; PMID 20610535]
2. FOXP3 (Forkhead box protein P3) regulates transcription of ENTPD4 [HTRIdb; PMID 20554955]
3. hsa-miR-122a;hsa-miR-122 targets the mRNA of ENTPD4 [miRTarBase; PMID 19296470]

Intercellular roles and location: intracellular, transmembrane